Reaction: o-Nitrophenyl acetate (MNXM168729) + H2O (WATER) = 2 H(+) (MNXM1) + acetate (MNXM26) + 2-nitrophenol (MNXM3468)
Mass and charge balanced.

The same reaction in each source database:
- SABIO-RK: H2O + o-Nitrophenyl acetate = Acetate + o-Nitrophenol

Names: carboxylesterase
EC numbers: 3.1.1.1 (carboxylesterase)
Source identifiers: SABIO-RK 12320
MetaNetX MNXR131224
